Organism: Mus musculus
Source: iPTMnet
Note: the organism is that of the substrates

Substrates (phosphorylation sites) (1):
- Irs1 (insulin receptor substrate 1): S1097 (SIGNOR); PMID 15364919

Enzyme: Prkcq
